Participants:
- a ganglioside Ac-O-7-GT3(d18:1(4E)) [N-acetyl-7-O-acetylneuraminosyl-(2→8)-α-N-acetylneuraminosyl-(2→8)-α-N-acetylneuraminosyl-(2→3)-β-D-galactosyl-(1→4)-β-D-glucosyl-(1↔1)-ceramide(d18:1(4E))(3−)]: CHEBI:230526; formula C66H106N4O38R, charge -3; SMILES *C(=O)N[C@@H](CO[C@@H]1O[C@H](CO)[C@@H](O[C@@H]2O[C@H](CO)[C@H](O)[C@H](O[C@]3(C(=O)[O-])C[C@H](O)[C@@H](NC(C)=O)[C@H]([C@H](O)[C@@H](CO)O[C@]4(C(=O)[O-])C[C@H](O)[C@@H](NC(C)=O)[C@H]([C@H](O)[C@@H](CO)O[C@]5(C(=O)[O-])C[C@H](O)[C@@H](NC(C)=O)[C@H]([C@H](OC(C)=O)[C@H](O)CO)O5)O4)O3)[C@H]2O)[C@H](O)[C@H]1O)[C@H](O)/C=C/CCCCCCCCCCCCC
- a ganglioside Ac-O-8-GT3(d18:1(4E)) [N-acetyl-8-O-acetylneuraminosyl-(2→8)-α-N-acetylneuraminosyl-(2→8)-α-N-acetylneuraminosyl-(2→3)-β-D-galactosyl-(1→4)-β-D-glucosyl-(1↔1)- ceramide(d18:1(4E))(3−)]: CHEBI:230527; formula C66H106N4O38R, charge -3; SMILES *C(=O)N[C@@H](CO[C@@H]1O[C@H](CO)[C@@H](O[C@@H]2O[C@H](CO)[C@H](O)[C@H](O[C@]3(C(=O)[O-])C[C@H](O)[C@@H](NC(C)=O)[C@H]([C@H](O)[C@@H](CO)O[C@]4(C(=O)[O-])C[C@H](O)[C@@H](NC(C)=O)[C@H]([C@H](O)[C@@H](CO)O[C@]5(C(=O)[O-])C[C@H](O)[C@@H](NC(C)=O)[C@H]([C@H](O)[C@@H](CO)OC(C)=O)O5)O4)O3)[C@H]2O)[C@H](O)[C@H]1O)[C@H](O)/C=C/CCCCCCCCCCCCC
Reaction SMILES (left to right): *C(=O)N[C@@H](CO[C@@H]1O[C@H](CO)[C@@H](O[C@@H]2O[C@H](CO)[C@H](O)[C@H](O[C@]3(C(=O)[O-])C[C@H](O)[C@@H](NC(C)=O)[C@]([H])([C@H](O)[C@@H](CO)O[C@]4(C(=O)[O-])C[C@H](O)[C@@H](NC(C)=O)[C@]([H])([C@H](O)[C@@H](CO)O[C@]5(C(=O)[O-])C[C@H](O)[C@@H](NC(C)=O)[C@]([H])([C@H](OC(C)=O)[C@H](O)CO)O5)O4)O3)[C@H]2O)[C@H](O)[C@H]1O)[C@H](O)/C=C/CCCCCCCCCCCCC>>*C(=O)N[C@@H](CO[C@@H]1O[C@H](CO)[C@@H](O[C@@H]2O[C@H](CO)[C@H](O)[C@H](O[C@]3(C(=O)[O-])C[C@H](O)[C@@H](NC(C)=O)[C@]([H])([C@H](O)[C@@H](CO)O[C@]4(C(=O)[O-])C[C@H](O)[C@@H](NC(C)=O)[C@]([H])([C@H](O)[C@@H](CO)O[C@]5(C(=O)[O-])C[C@H](O)[C@@H](NC(C)=O)[C@]([H])([C@H](O)[C@@H](CO)OC(C)=O)O5)O4)O3)[C@H]2O)[C@H](O)[C@H]1O)[C@H](O)/C=C/CCCCCCCCCCCCC
Status: preliminary, chemically balanced.

Literature: PMID:18677580

These participants make up RHEA:79767: a ganglioside Ac-O-7-GT3(d18:1(4E)) = a ganglioside Ac-O-8-GT3(d18:1(4E))
Comment: This reaction can occur spontaneously
Specific form of: a ganglioside Ac-O-7-GT3 = a ganglioside Ac-O-8-GT3 (RHEA:79607)
